Curated chemical-gene interactions, Comparative Toxicogenomics Database (part 2 of 3)
Organism: Mus musculus

- [N-nitroso-tris-chloroethylurea co-treated with the compound] results in decreased expression of GFRA1 mRNA (PMID 27935865)
- [N-nitroso-tris-chloroethylurea co-treated with the compound] results in decreased expression of GLDN mRNA (PMID 27935865)
- [N-nitroso-tris-chloroethylurea co-treated with the compound] results in increased expression of GLYCAM1 mRNA (PMID 27935865)
- [N-nitroso-tris-chloroethylurea co-treated with the compound] results in decreased expression of GMNC mRNA (PMID 27935865)
- [N-nitroso-tris-chloroethylurea co-treated with the compound] results in decreased expression of GNAT3 mRNA (PMID 27935865)
- [N-nitroso-tris-chloroethylurea co-treated with the compound] results in decreased expression of GOT1L1 mRNA (PMID 27935865)
- [N-nitroso-tris-chloroethylurea co-treated with the compound] results in decreased expression of GP2 mRNA (PMID 27935865)
- [N-nitroso-tris-chloroethylurea co-treated with the compound] results in decreased expression of GPIHBP1 mRNA (PMID 27935865)
- [N-nitroso-tris-chloroethylurea co-treated with the compound] results in decreased expression of GPM6A mRNA (PMID 27935865)
- [N-nitroso-tris-chloroethylurea co-treated with the compound] results in increased expression of GPR84 mRNA (PMID 27935865)
- [N-nitroso-tris-chloroethylurea co-treated with the compound] results in decreased expression of GPRASP2 mRNA (PMID 27935865)
- [N-nitroso-tris-chloroethylurea co-treated with the compound] results in increased expression of GRM4 mRNA (PMID 27935865)
- [N-nitroso-tris-chloroethylurea co-treated with the compound] results in decreased expression of GSTT1 mRNA (PMID 27935865)
- [N-nitroso-tris-chloroethylurea co-treated with the compound] results in decreased expression of GUCY1A1 mRNA (PMID 27935865)
- [N-nitroso-tris-chloroethylurea co-treated with the compound] results in decreased expression of HECW1 mRNA (PMID 27935865)
- [N-nitroso-tris-chloroethylurea co-treated with the compound] results in decreased expression of HHATL mRNA (PMID 27935865)
- [N-nitroso-tris-chloroethylurea co-treated with the compound] results in decreased expression of HHIP mRNA (PMID 27935865)
- [N-nitroso-tris-chloroethylurea co-treated with the compound] results in decreased expression of HJV mRNA (PMID 27935865)
- [the compound co-treated with Buthionine Sulfoximine] results in increased expression of HMOX1 mRNA (PMID 28263783)
- [N-nitroso-tris-chloroethylurea co-treated with the compound] results in decreased expression of HPSE2 mRNA (PMID 27935865)
- [N-nitroso-tris-chloroethylurea co-treated with the compound] results in decreased expression of HRC mRNA (PMID 27935865)
- [N-nitroso-tris-chloroethylurea co-treated with the compound] results in decreased expression of HSPA12B mRNA (PMID 27935865)
- [N-nitroso-tris-chloroethylurea co-treated with the compound] results in decreased expression of HSPB7 mRNA (PMID 27935865)
- [N-nitroso-tris-chloroethylurea co-treated with the compound] results in increased expression of HTR2B mRNA (PMID 27935865)
- the compound inhibits the reaction [Toluene 2,4-Diisocyanate results in increased expression of ICAM1 protein] (PMID 17015710)
- [N-nitroso-tris-chloroethylurea co-treated with the compound] results in increased expression of IFITM6 mRNA (PMID 27935865)
- [N-nitroso-tris-chloroethylurea co-treated with the compound] results in decreased expression of IGSF10 mRNA (PMID 27935865)
- the compound inhibits the reaction [Toluene 2,4-Diisocyanate results in increased expression of IL13 protein] (PMID 17015710)
- [the compound co-treated with Lipopolysaccharides] results in increased expression of IL1B mRNA (PMID 28138970)
- [N-nitroso-tris-chloroethylurea co-treated with the compound] results in increased expression of IL23A mRNA (PMID 27935865)
- [N-nitroso-tris-chloroethylurea co-treated with the compound] results in increased expression of IL24 mRNA (PMID 27935865)
- the compound inhibits the reaction [Toluene 2,4-Diisocyanate results in increased expression of IL4 protein] (PMID 17015710)
- the compound inhibits the reaction [Toluene 2,4-Diisocyanate results in increased expression of IL5 protein] (PMID 17015710)
- [the compound co-treated with Buthionine Sulfoximine] results in increased expression of IL6 mRNA (PMID 28263783)
- the compound inhibits the reaction [[Choline deficiency co-treated with Methionine deficiency] results in increased expression of IL6 mRNA] (PMID 18513333)
- the compound inhibits the reaction [Sodium Glutamate results in increased expression of IL6 mRNA] (PMID 27918843)
- the compound promotes the reaction [Plant Extracts results in increased expression of IL6 protein] (PMID 27918843)
- [Sodium Glutamate co-treated with the compound] results in decreased expression of IL6 protein (PMID 27918843)
- [N-nitroso-tris-chloroethylurea co-treated with the compound] results in decreased expression of INMT mRNA (PMID 27935865)
- [Dexamethasone co-treated with INS protein co-treated with the compound] results in increased expression of PPARG protein (PMID 17290005)
- the compound inhibits the reaction [[Ascorbic Acid co-treated with beta-glycerophosphoric acid co-treated with Dexamethasone co-treated with INS protein] results in increased expression of SP7 mRNA] (PMID 32473317)
- the compound promotes the reaction [[Ascorbic Acid co-treated with beta-glycerophosphoric acid co-treated with Dexamethasone co-treated with INS protein] results in increased expression of PLIN1 mRNA] (PMID 32473317)
- the compound promotes the reaction [INS1 protein results in increased uptake of Glucose] (PMID 28242381)
- [N-nitroso-tris-chloroethylurea co-treated with the compound] results in decreased expression of INSYN2B mRNA (PMID 27935865)
- [N-nitroso-tris-chloroethylurea co-treated with the compound] results in decreased expression of IQCH mRNA (PMID 27935865)
- [N-nitroso-tris-chloroethylurea co-treated with the compound] results in decreased expression of IRAG1 mRNA (PMID 27935865)
- [N-nitroso-tris-chloroethylurea co-treated with the compound] results in decreased expression of ITGA8 mRNA (PMID 27935865)
- [N-nitroso-tris-chloroethylurea co-treated with the compound] results in decreased expression of ITGB1BP2 mRNA (PMID 27935865)
- [N-nitroso-tris-chloroethylurea co-treated with the compound] results in decreased expression of ITIH2 mRNA (PMID 27935865)
- [N-nitroso-tris-chloroethylurea co-treated with the compound] results in decreased expression of JCHAIN mRNA (PMID 27935865)
- [N-nitroso-tris-chloroethylurea co-treated with the compound] results in decreased expression of JPH2 mRNA (PMID 27935865)
- [N-nitroso-tris-chloroethylurea co-treated with the compound] results in decreased expression of JSRP1 mRNA (PMID 27935865)
- [N-nitroso-tris-chloroethylurea co-treated with the compound] results in decreased expression of KANK4 mRNA (PMID 27935865)
- [N-nitroso-tris-chloroethylurea co-treated with the compound] results in decreased expression of KCNB1 mRNA (PMID 27935865)
- [N-nitroso-tris-chloroethylurea co-treated with the compound] results in decreased expression of KCNC4 mRNA (PMID 27935865)
- [N-nitroso-tris-chloroethylurea co-treated with the compound] results in decreased expression of KCND3 mRNA (PMID 27935865)
- [N-nitroso-tris-chloroethylurea co-treated with the compound] results in decreased expression of KCNJ11 mRNA (PMID 27935865)
- [N-nitroso-tris-chloroethylurea co-treated with the compound] results in decreased expression of KCNJ13 mRNA (PMID 27935865)
- [N-nitroso-tris-chloroethylurea co-treated with the compound] results in decreased expression of KLHL13 mRNA (PMID 27935865)
- [N-nitroso-tris-chloroethylurea co-treated with the compound] results in decreased expression of KLHL31 mRNA (PMID 27935865)
- [N-nitroso-tris-chloroethylurea co-treated with the compound] results in decreased expression of KLHL40 mRNA (PMID 27935865)
- [N-nitroso-tris-chloroethylurea co-treated with the compound] results in decreased expression of KLHL41 mRNA (PMID 27935865)
- [N-nitroso-tris-chloroethylurea co-treated with the compound] results in increased expression of KLK6 mRNA (PMID 27935865)
- [N-nitroso-tris-chloroethylurea co-treated with the compound] results in increased expression of KRT16 mRNA (PMID 27935865)
- [N-nitroso-tris-chloroethylurea co-treated with the compound] results in increased expression of KRT20 mRNA (PMID 27935865)
- [N-nitroso-tris-chloroethylurea co-treated with the compound] results in increased expression of KRT42 mRNA (PMID 27935865)
- [N-nitroso-tris-chloroethylurea co-treated with the compound] results in increased expression of KRT6B mRNA (PMID 27935865)
- [N-nitroso-tris-chloroethylurea co-treated with the compound] results in increased expression of KRT84 mRNA (PMID 27935865)
- [N-nitroso-tris-chloroethylurea co-treated with the compound] results in increased expression of KRT90 mRNA (PMID 27935865)
- [N-nitroso-tris-chloroethylurea co-treated with the compound] results in decreased expression of KY mRNA (PMID 27935865)
- [N-nitroso-tris-chloroethylurea co-treated with the compound] results in decreased expression of LAMA2 mRNA (PMID 27935865)
- [N-nitroso-tris-chloroethylurea co-treated with the compound] results in decreased expression of LARP6 mRNA (PMID 27935865)
- [N-nitroso-tris-chloroethylurea co-treated with the compound] results in increased expression of LCE1F mRNA (PMID 27935865)
- [N-nitroso-tris-chloroethylurea co-treated with the compound] results in increased expression of LCE1I mRNA (PMID 27935865)
- [the compound co-treated with U 0126] affects the localization of LDLR protein (PMID 22593575)
- the compound inhibits the reaction [LEPR protein affects the expression of OGG1 protein] (PMID 35472412)
- the compound inhibits the reaction [LEPR protein affects the expression of XRCC1 protein] (PMID 35472412)
- [N-nitroso-tris-chloroethylurea co-treated with the compound] results in decreased expression of LGI1 mRNA (PMID 27935865)
- [N-nitroso-tris-chloroethylurea co-treated with the compound] results in decreased expression of LHFPL4 mRNA (PMID 27935865)
- [N-nitroso-tris-chloroethylurea co-treated with the compound] results in decreased expression of LIPF mRNA (PMID 27935865)
- [N-nitroso-tris-chloroethylurea co-treated with the compound] results in increased expression of LIPN mRNA (PMID 27935865)
- [N-nitroso-tris-chloroethylurea co-treated with the compound] results in decreased expression of LMAN1L mRNA (PMID 27935865)
- [N-nitroso-tris-chloroethylurea co-treated with the compound] results in decreased expression of LMOD3 mRNA (PMID 27935865)
- [N-nitroso-tris-chloroethylurea co-treated with the compound] results in decreased expression of LRRC39 mRNA (PMID 27935865)
- [N-nitroso-tris-chloroethylurea co-treated with the compound] results in decreased expression of LRRC3B mRNA (PMID 27935865)
- [N-nitroso-tris-chloroethylurea co-treated with the compound] results in decreased expression of LRRN1 mRNA (PMID 27935865)
- [N-nitroso-tris-chloroethylurea co-treated with the compound] results in decreased expression of LRRN3 mRNA (PMID 27935865)
- [N-nitroso-tris-chloroethylurea co-treated with the compound] results in decreased expression of LYZ1 mRNA (PMID 27935865)
- [N-nitroso-tris-chloroethylurea co-treated with the compound] results in decreased expression of MAGIX mRNA (PMID 27935865)
- [N-nitroso-tris-chloroethylurea co-treated with the compound] results in decreased expression of MB mRNA (PMID 27935865)
- [N-nitroso-tris-chloroethylurea co-treated with the compound] results in decreased expression of MCIDAS mRNA (PMID 27935865)
- [N-nitroso-tris-chloroethylurea co-treated with the compound] results in decreased expression of MEF2C mRNA (PMID 27935865)
- [N-nitroso-tris-chloroethylurea co-treated with the compound] results in decreased expression of METTL21E mRNA (PMID 27935865)
- [N-nitroso-tris-chloroethylurea co-treated with the compound] results in decreased expression of MFAP4 mRNA (PMID 27935865)
- [N-nitroso-tris-chloroethylurea co-treated with the compound] results in increased expression of MGAM mRNA (PMID 27935865)
- [the compound co-treated with Buthionine Sulfoximine] results in increased expression of MIR133B mRNA (PMID 28263783)
- [the compound co-treated with Buthionine Sulfoximine] results in increased expression of MIR206 mRNA (PMID 28263783)
- [N-nitroso-tris-chloroethylurea co-treated with the compound] results in decreased expression of MLIP mRNA (PMID 27935865)
- [N-nitroso-tris-chloroethylurea co-treated with the compound] results in decreased expression of MME mRNA (PMID 27935865)
- [N-nitroso-tris-chloroethylurea co-treated with the compound] results in increased expression of MMP12 mRNA (PMID 27935865)
- [N-nitroso-tris-chloroethylurea co-treated with the compound] results in increased expression of MMP7 mRNA (PMID 27935865)
- [N-nitroso-tris-chloroethylurea co-treated with the compound] results in increased expression of MMP8 mRNA (PMID 27935865)
- [N-nitroso-tris-chloroethylurea co-treated with the compound] results in decreased expression of MSTN mRNA (PMID 27935865)
- [N-nitroso-tris-chloroethylurea co-treated with the compound] results in decreased expression of MUC5B mRNA (PMID 27935865)
- [N-nitroso-tris-chloroethylurea co-treated with the compound] results in increased expression of MUCL3 mRNA (PMID 27935865)
- [N-nitroso-tris-chloroethylurea co-treated with the compound] results in decreased expression of MYBPC1 mRNA (PMID 27935865)
- [N-nitroso-tris-chloroethylurea co-treated with the compound] results in decreased expression of MYF6 mRNA (PMID 27935865)
- [N-nitroso-tris-chloroethylurea co-treated with the compound] results in decreased expression of MYH1 mRNA (PMID 27935865)
- [N-nitroso-tris-chloroethylurea co-treated with the compound] results in decreased expression of MYH11 mRNA (PMID 27935865)
- [N-nitroso-tris-chloroethylurea co-treated with the compound] results in decreased expression of MYH13 mRNA (PMID 27935865)
- [N-nitroso-tris-chloroethylurea co-treated with the compound] results in decreased expression of MYH2 mRNA (PMID 27935865)
- [N-nitroso-tris-chloroethylurea co-treated with the compound] results in decreased expression of MYH4 mRNA (PMID 27935865)
- [N-nitroso-tris-chloroethylurea co-treated with the compound] results in decreased expression of MYL1 mRNA (PMID 27935865)
- [N-nitroso-tris-chloroethylurea co-treated with the compound] results in decreased expression of MYL9 mRNA (PMID 27935865)
- [N-nitroso-tris-chloroethylurea co-treated with the compound] results in decreased expression of MYLK mRNA (PMID 27935865)
- [N-nitroso-tris-chloroethylurea co-treated with the compound] results in decreased expression of MYLPF mRNA (PMID 27935865)
- [N-nitroso-tris-chloroethylurea co-treated with the compound] results in decreased expression of MYO18B mRNA (PMID 27935865)
- [N-nitroso-tris-chloroethylurea co-treated with the compound] results in decreased expression of MYOM1 mRNA (PMID 27935865)
- [N-nitroso-tris-chloroethylurea co-treated with the compound] results in decreased expression of MYOM2 mRNA (PMID 27935865)
- [N-nitroso-tris-chloroethylurea co-treated with the compound] results in decreased expression of MYOM3 mRNA (PMID 27935865)
- [N-nitroso-tris-chloroethylurea co-treated with the compound] results in decreased expression of MYOT mRNA (PMID 27935865)
- [N-nitroso-tris-chloroethylurea co-treated with the compound] results in decreased expression of MYOZ1 mRNA (PMID 27935865)
- [N-nitroso-tris-chloroethylurea co-treated with the compound] results in decreased expression of MYOZ3 mRNA (PMID 27935865)
- [N-nitroso-tris-chloroethylurea co-treated with the compound] results in decreased expression of MYPN mRNA (PMID 27935865)
- [N-nitroso-tris-chloroethylurea co-treated with the compound] results in decreased expression of MZB1 mRNA (PMID 27935865)
- [N-nitroso-tris-chloroethylurea co-treated with the compound] results in decreased expression of NAALAD2 mRNA (PMID 27935865)
- [N-nitroso-tris-chloroethylurea co-treated with the compound] results in decreased expression of NEB mRNA (PMID 27935865)
- [N-nitroso-tris-chloroethylurea co-treated with the compound] results in decreased expression of NEGR1 mRNA (PMID 27935865)
- [N-nitroso-tris-chloroethylurea co-treated with the compound] results in decreased expression of NEXN mRNA (PMID 27935865)
- [N-nitroso-tris-chloroethylurea co-treated with the compound] results in increased expression of NGP mRNA (PMID 27935865)
- [N-nitroso-tris-chloroethylurea co-treated with the compound] results in decreased expression of NKAIN3 mRNA (PMID 27935865)
- [N-nitroso-tris-chloroethylurea co-treated with the compound] results in decreased expression of NKX3-1 mRNA (PMID 27935865)
- [N-nitroso-tris-chloroethylurea co-treated with the compound] results in increased expression of NPY mRNA (PMID 27935865)
- [N-nitroso-tris-chloroethylurea co-treated with the compound] results in decreased expression of NPY1R mRNA (PMID 27935865)
- NR1H3 protein affects the susceptibility to the compound (PMID 19201410)
- [N-nitroso-tris-chloroethylurea co-treated with the compound] results in decreased expression of NRAP mRNA (PMID 27935865)
- [N-nitroso-tris-chloroethylurea co-treated with the compound] results in decreased expression of NSG2 mRNA (PMID 27935865)
- [N-nitroso-tris-chloroethylurea co-treated with the compound] results in decreased expression of OBSCN mRNA (PMID 27935865)
- [N-nitroso-tris-chloroethylurea co-treated with the compound] results in decreased expression of OLFML1 mRNA (PMID 27935865)
- [N-nitroso-tris-chloroethylurea co-treated with the compound] results in decreased expression of OPCML mRNA (PMID 27935865)
- [N-nitroso-tris-chloroethylurea co-treated with the compound] results in decreased expression of OPTC mRNA (PMID 27935865)
- [N-nitroso-tris-chloroethylurea co-treated with the compound] results in decreased expression of PAX1 mRNA (PMID 27935865)
- [N-nitroso-tris-chloroethylurea co-treated with the compound] results in decreased expression of PCDH18 mRNA (PMID 27935865)
- [N-nitroso-tris-chloroethylurea co-treated with the compound] results in decreased expression of PCK1 mRNA (PMID 27935865)
- [N-nitroso-tris-chloroethylurea co-treated with the compound] results in decreased expression of PCLO mRNA (PMID 27935865)
- [the compound co-treated with U 0126] results in increased secretion of PCSK9 protein (PMID 22593575)
- [N-nitroso-tris-chloroethylurea co-treated with the compound] results in decreased expression of PDE6C mRNA (PMID 27935865)
- [N-nitroso-tris-chloroethylurea co-treated with the compound] results in decreased expression of PDGFRA mRNA (PMID 27935865)
- [N-nitroso-tris-chloroethylurea co-treated with the compound] results in decreased expression of PERM1 mRNA (PMID 27935865)
- [N-nitroso-tris-chloroethylurea co-treated with the compound] results in decreased expression of PGAM2 mRNA (PMID 27935865)
- [N-nitroso-tris-chloroethylurea co-treated with the compound] results in decreased expression of PGM5 mRNA (PMID 27935865)
- [N-nitroso-tris-chloroethylurea co-treated with the compound] results in decreased expression of PHACTR1 mRNA (PMID 27935865)
- [N-nitroso-tris-chloroethylurea co-treated with the compound] results in decreased expression of PHETA2 mRNA (PMID 27935865)
- [N-nitroso-tris-chloroethylurea co-treated with the compound] results in decreased expression of PHEX mRNA (PMID 27935865)
- [N-nitroso-tris-chloroethylurea co-treated with the compound] results in increased expression of PHGR1 mRNA (PMID 27935865)
- [N-nitroso-tris-chloroethylurea co-treated with the compound] results in decreased expression of PIEZO2 mRNA (PMID 27935865)
- [N-nitroso-tris-chloroethylurea co-treated with the compound] results in decreased expression of PKNOX2 mRNA (PMID 27935865)
- [N-nitroso-tris-chloroethylurea co-treated with the compound] results in decreased expression of PLAAT1 mRNA (PMID 27935865)
- [N-nitroso-tris-chloroethylurea co-treated with the compound] results in decreased expression of PLIN1 mRNA (PMID 27935865)
- [N-nitroso-tris-chloroethylurea co-treated with the compound] results in decreased expression of PLIN4 mRNA (PMID 27935865)
- [N-nitroso-tris-chloroethylurea co-treated with the compound] results in decreased expression of PLN mRNA (PMID 27935865)
- [N-nitroso-tris-chloroethylurea co-treated with the compound] results in decreased expression of PNMA8B mRNA (PMID 27935865)
- PPARA protein affects the susceptibility to the compound (PMID 19201410)
- the compound binds to and results in increased activity of PPARG protein (PMID 11991651, 17084873, 20064974)
- [the compound binds to and results in increased activity of PPARG protein] which results in increased expression of RETSAT mRNA (PMID 19139408)
- [the compound co-treated with Alitretinoin] inhibits the reaction [PPARG protein results in increased susceptibility to Methamphetamine] (PMID 17019405)
- the compound inhibits the reaction [PPARG protein results in increased susceptibility to Methamphetamine] (PMID 17019405)
- the compound promotes the reaction [PPARG protein binds to SCNN1G intron] (PMID 16007095)
- the compound promotes the reaction [Toluene 2,4-Diisocyanate results in increased localization of PPARG protein] (PMID 17015710)
- the compound results in increased activity of and results in decreased expression of PPARG protein (PMID 17290005)
- PPARG protein affects the susceptibility to the compound (PMID 16007095)
- [N-nitroso-tris-chloroethylurea co-treated with the compound] results in increased expression of PPBP mRNA (PMID 27935865)
- [N-nitroso-tris-chloroethylurea co-treated with the compound] results in decreased expression of PPP1R3A mRNA (PMID 27935865)
- [N-nitroso-tris-chloroethylurea co-treated with the compound] results in decreased expression of PPP1R3C mRNA (PMID 27935865)
- [N-nitroso-tris-chloroethylurea co-treated with the compound] results in decreased expression of PRKCQ mRNA (PMID 27935865)
- [N-nitroso-tris-chloroethylurea co-treated with the compound] results in decreased expression of PRKG1 mRNA (PMID 27935865)
- [N-nitroso-tris-chloroethylurea co-treated with the compound] results in increased expression of PROK2 mRNA (PMID 27935865)
- [N-nitroso-tris-chloroethylurea co-treated with the compound] results in decreased expression of PRR32 mRNA (PMID 27935865)
- [N-nitroso-tris-chloroethylurea co-treated with the compound] results in decreased expression of PRR33 mRNA (PMID 27935865)
- [N-nitroso-tris-chloroethylurea co-treated with the compound] results in decreased expression of PRSS2 mRNA (PMID 27935865)
- [N-nitroso-tris-chloroethylurea co-treated with the compound] results in decreased expression of PSG20 mRNA (PMID 27935865)
- [N-nitroso-tris-chloroethylurea co-treated with the compound] results in increased expression of PSORS1C2 mRNA (PMID 27935865)
- [N-nitroso-tris-chloroethylurea co-treated with the compound] results in decreased expression of PTGFR mRNA (PMID 27935865)
- [N-nitroso-tris-chloroethylurea co-treated with the compound] results in decreased expression of PVALB mRNA (PMID 27935865)
- [N-nitroso-tris-chloroethylurea co-treated with the compound] results in decreased expression of PXMP2 mRNA (PMID 27935865)
- [N-nitroso-tris-chloroethylurea co-treated with the compound] results in decreased expression of PYGM mRNA (PMID 27935865)
- [N-nitroso-tris-chloroethylurea co-treated with the compound] results in decreased expression of RALYL mRNA (PMID 27935865)
- [N-nitroso-tris-chloroethylurea co-treated with the compound] results in decreased expression of RASD2 mRNA (PMID 27935865)
- [N-nitroso-tris-chloroethylurea co-treated with the compound] results in decreased expression of RASL12 mRNA (PMID 27935865)
- [N-nitroso-tris-chloroethylurea co-treated with the compound] results in decreased expression of RCAN2 mRNA (PMID 27935865)
- the compound inhibits the reaction [Toluene 2,4-Diisocyanate results in increased localization of RELA protein] (PMID 17015710)
- [N-nitroso-tris-chloroethylurea co-treated with the compound] results in decreased expression of RETN mRNA (PMID 27935865)
- the compound inhibits the reaction [Sodium Glutamate results in increased expression of RETN mRNA] (PMID 27918843)
- the compound inhibits the reaction [Sodium Glutamate results in increased secretion of RETN protein] (PMID 27918843)
- [N-nitroso-tris-chloroethylurea co-treated with the compound] results in decreased expression of RETNLA mRNA (PMID 27935865)
- [N-nitroso-tris-chloroethylurea co-treated with the compound] results in increased expression of RETNLG mRNA (PMID 27935865)
- [N-nitroso-tris-chloroethylurea co-treated with the compound] results in decreased expression of RGS13 mRNA (PMID 27935865)
- [N-nitroso-tris-chloroethylurea co-treated with the compound] results in decreased expression of RGS5 mRNA (PMID 27935865)
- [N-nitroso-tris-chloroethylurea co-treated with the compound] results in decreased expression of RGS7BP mRNA (PMID 27935865)
- [N-nitroso-tris-chloroethylurea co-treated with the compound] results in increased expression of RNASE2B mRNA (PMID 27935865)
- [N-nitroso-tris-chloroethylurea co-treated with the compound] results in decreased expression of RNASE6 mRNA (PMID 27935865)
- [N-nitroso-tris-chloroethylurea co-treated with the compound] results in increased expression of ROBO3 mRNA (PMID 27935865)
- [N-nitroso-tris-chloroethylurea co-treated with the compound] results in decreased expression of RPL3L mRNA (PMID 27935865)
- [N-nitroso-tris-chloroethylurea co-treated with the compound] results in decreased expression of RPTOROS mRNA (PMID 27935865)
- [N-nitroso-tris-chloroethylurea co-treated with the compound] results in decreased expression of RSPO1 mRNA (PMID 27935865)
- [N-nitroso-tris-chloroethylurea co-treated with the compound] results in decreased expression of RTL3 mRNA (PMID 27935865)
- [N-nitroso-tris-chloroethylurea co-treated with the compound] results in decreased expression of RTN2 mRNA (PMID 27935865)
- [N-nitroso-tris-chloroethylurea co-treated with the compound] results in decreased expression of RUNX1T1 mRNA (PMID 27935865)
- [N-nitroso-tris-chloroethylurea co-treated with the compound] results in decreased expression of RYR1 mRNA (PMID 27935865)
- [the compound co-treated with Buthionine Sulfoximine] results in increased expression of S100A8 mRNA (PMID 28263783)
- [N-nitroso-tris-chloroethylurea co-treated with the compound] results in increased expression of S100A9 mRNA (PMID 27935865)
- [the compound co-treated with Buthionine Sulfoximine] results in increased expression of S100A9 mRNA (PMID 28263783)
- [N-nitroso-tris-chloroethylurea co-treated with the compound] results in increased expression of SAA3 mRNA (PMID 27935865)
- [N-nitroso-tris-chloroethylurea co-treated with the compound] results in decreased expression of SBK2 mRNA (PMID 27935865)
- [N-nitroso-tris-chloroethylurea co-treated with the compound] results in decreased expression of SBK3 mRNA (PMID 27935865)

Compound: Pioglitazone (MeSH D000077205)
